Chorismate biosynthesis in Herminiimonas arsenicoxydans

Class: Metabolic intermediate biosynthesis

Sub-pathway: chorismate from D-erythrose 4-phosphate and phosphoenolpyruvate
Step 3 of 7: 3-dehydroquinate dehydratase, gene aroQ (HEAR2761), UniProt A4G8P1, EC 4.2.1.10
  3-dehydroquinate = 3-dehydroshikimate + H2O [RHEA:21096]
  Function: Catalyzes a trans-dehydration via an enolate intermediate.
  Evidence for the pathway: by sequence model
Step 4 of 7: Shikimate dehydrogenase (NADP(+)), gene aroE (HEAR2753), UniProt A4G8N3, EC 1.1.1.25
  shikimate + NADP(+) = 3-dehydroshikimate + NADPH + H(+) [RHEA:17737]
  Function: Involved in the biosynthesis of the chorismate, which leads to the biosynthesis of aromatic amino acids. Catalyzes the reversible NADPH linked reduction of 3-dehydroshikimate (DHSA) to yield shikimate (SA).
  Evidence for the pathway: by sequence model
Step 6 of 7: 3-phosphoshikimate 1-carboxyvinyltransferase, gene aroA (HEAR2576), UniProt A4G861, EC 2.5.1.19
  3-phosphoshikimate + phosphoenolpyruvate => 5-O-(1-carboxyvinyl)-3-phosphoshikimate + phosphate [RHEA:21256]
  Location: Cytoplasm
  Function: Catalyzes the transfer of the enolpyruvyl moiety of phosphoenolpyruvate (PEP) to the 5-hydroxyl of shikimate-3-phosphate (S3P) to produce enolpyruvyl shikimate-3-phosphate and inorganic phosphate.
  Evidence for the pathway: by sequence model
Step 7 of 7: Chorismate synthase, gene aroC (HEAR1213), UniProt A4G4F3, EC 4.2.3.5
  5-O-(1-carboxyvinyl)-3-phosphoshikimate = chorismate + phosphate [RHEA:21020]
  Cofactors: FMNH2
  Evidence for the pathway: by sequence model
